Organism: Nitrosopumilus maritimus (strain SCM1)

Sub-pathway: sulfite from sulfate
Step 1 of 3: Sulfate adenylyltransferase, gene sat (Nmar_0050), UniProt A9A541, EC 2.7.7.4
  sulfate + ATP + H(+) = adenosine 5'-phosphosulfate + diphosphate [RHEA:18133]
  Evidence for the pathway: by sequence model

Pathway: hydrogen sulfide biosynthesis (sulfur metabolism) in Nitrosopumilus maritimus (strain SCM1).
